METTL23: pathway-derived functional interactions
Reactome functional interaction network. Organism: Homo sapiens.

METTL23 acts on [catalysis, same complex, shared input] H3-3A.
METTL23 is acted on by [expression control] YY1.
METTL23 is functionally linked, without direction, to [same complex, shared input] H2AX, H4C1, STPG4, TET3.